MNXR112570: R09133

Reaction: H(+) + NADPH + tetrachlorocatechol = NADP(+) + (1R,2S)-3,4,5,6-tetrachlorocyclohexa-3,5-diene-1,2-diol
Mass and charge balanced.
EC numbers: 1.3.1.-

The same reaction in each source database:
- KEGG R09133: cis-Chlorobenzene dihydrodiol + NADP+ <=> Tetrachlorocatechol + NADPH + H+
- ModelSEED rxn15995 (R09133): NADP + cis-Chlorobenzene dihydrodiol = NADPH + 2 H+ + Tetrachlorocatechol
